capsaicin biosynthesis (MetaCyc pathway; reactions matched in BKMS-react)

- feruloyl-CoA hydratase/lyase (EC 4.1.2.61); trans-feruloyl-CoA hydratase (EC 4.2.1.101): 4-hydroxy-3-methoxyphenyl-beta-hydroxypropanoyl-CoA = feruloyl-CoA + H2O
   note: the first step of two-step reaction (see R12566, R05772+R05773); natural substrates
   ids: KEGG R05772; MetaCyc 4.2.1.101-RXN; BRENDA BR22824
- vanillin synthase (EC 4.1.2.41); feruloyl-CoA hydratase/lyase (EC 4.1.2.61): 3-hydroxy-3-(4-hydroxy-3-methoxyphenyl)propanoyl-CoA = vanillin + acetyl-CoA
   note: the second step of two-step reaction (see R12566, R05772+R05773); natural substrates
   ids: KEGG R05773; MetaCyc 4.1.2.41-RXN; BRENDA BR29122
- caffeoyl-CoA O-methyltransferase (EC 2.1.1.104) [Arabidopsis thaliana At1g67980, At4g26220, CCOAOMT1]; tricin synthase (EC 2.1.1.175): S-adenosyl-L-methionine + caffeoyl-CoA = S-adenosyl-L-homocysteine + feruloyl-CoA
   note: natural substrates
   ids: KEGG R01942; MetaCyc CAFFEOYL-COA-O-METHYLTRANSFERASE-RXN; SABIO-RK 1995; BRENDA BR43863
- capsaicin synthase (EC 2.3.2.35): (6E)-8-methylnon-6-enoyl-CoA + vanillylamine = CoA + capsaicin
   note: natural substrates
   ids: MetaCyc RXN-8927; BRENDA BR53074
- vanillin aminotransferase (EC 2.6.1.119): L-alanine + vanillin = pyruvate + vanillylamine
   note: natural substrates
   ids: MetaCyc RXN-8925; BRENDA BR53079
-  (EC 2.3.1): malonyl-[acp] + isobutanoyl-CoA + NADPH + H+ = (E)-8-methylnon-6-enoate + soluble [acyl-carrier protein] + coenzyme A + H2O + NADP+
   note: natural substrates, generic, protein
   ids: MetaCyc RXN-8926
- long-chain-fatty-acid-CoA ligase (EC 6.2.1.3) [Homo sapiens ACSBG1, ACSBG2, ACSL1, ACSL3, ACSL4, ACSL5, ACSL6, SLC27A1, SLC27A2, SLC27A3, SLC27A4, SLC27A5; Mus musculus Acsbg1, Acsbg2, Acsl1, Acsl3, Acsl4, Acsl5, Acsl6, Slc27a1, Slc27a2, Slc27a3, Slc27a4, Slc27a5; Saccharomyces cerevisiae S288C FAA1, FAA2, FAA3, FAA4; Escherichia coli K-12 fadD; Arabidopsis thaliana LACS1, LACS2, LACS3, LACS4, LACS5, LACS6, LACS7, LACS8, LACS9; Bacillus subtilis subsp. subtilis str. 168 lcfA, lcfB]: (E)-8-methylnon-6-enoate + coenzyme A + ATP = (E)-8-methylnon-6-enoyl-CoA + ADP + phosphate
   note: natural substrates
   ids: MetaCyc RXN-21443
Gene names in square brackets are Swiss-Prot proteins with that EC number.